Text mining of the figure suggests these Homo sapiens genes: MTOR, SESN2, GSK3B, DEPTOR, PTEN

Caption: Significantly enriched KEGG pathways for a down-regulated gene set after 24 h CM03 treatment. KEGG pathway diagram illustrating significant DEGs (down = Log2FC < − 0.5 and FDR < 0.1, up = Log2FC > 0.5 and FDR < 0.1) in parental and GemMIA-R3 for the mTOR signalling pathway. Colours indicate log2 fold change of individual genes: red = downregulated < − 0.5, green = upregulated > 0.5 and grey between − 0.5 and 0.5. The left-hand side of each gene rectangle corresponds to the parental cell line and the right-hand side to the GemMIA line.
Paper: A G-quadruplex-binding compound shows potent activity in human gemcitabine-resistant pancreatic cancer cells. Ahmed Abdullah Ahmed, et al. Sci Rep. 2020;10:12192. PMC7376204, Figure 6
Pathway figure: Significantly enriched KEGG pathways for a down-regulated gene set after 24 h CM03 treatment
